Wnt signaling pathways
Sonic hedgehog and Wnt: antagonists in morphogenesis but collaborators in axon guidance. Evelyn C. Avilés, et al. Front Cell Neurosci. 2013;7:86. PMC3677135, F7

Wnt signaling pathways. Wnt ligands can transduce their signal through at least three Frizzled-dependent (Fz) pathways: the canonical, the calcium, and the PCP pathways, all of which involve the activation of Dishevelled (Dvl). The canonical pathway requires the co-receptors Lrp5/6 to recruit Dvl and inhibit the “destruction complex” composed of Adenomatous polyposis coli (APC), Axin, and Glycogen synthase 3β (GSK3β). Wnt binding leads to the phosphorylation of GSK3β in this complex and, as a consequence, to the accumulation of unphosphorylated β-catenin, which can enter the nucleus and together with the transcription factors Tcf/Lef induce the expression of target genes. Activation of the calcium pathway results in an increase of cytosolic calcium (Ca2+) and the subsequent activation of calcium-dependent kinases (CaMKII). In the PCP pathway, activation of the transmembrane proteins Vangl, Celsr, and PTK7 and the recruitment of the intracellular proteins Prickle and Daam lead to activation of Rho GTPases and JNK, promoting cytoskeleton remodeling. More recently, Fz-independent Wnt signaling has been described. Wnt ligands can bind directly to receptors such as Ryk or Ror. The intracellular signaling cascades activated in these cases are poorly understood.

Candidate Homo sapiens genes, from OCR of the figure and alias matching: LRP5, LRP6, RYK, PTK7, APC, GSK3B, RHO, CTNNB1
